Tricarboxylic acid cycle in Salmonella heidelberg (strain SL476)

Class: Carbohydrate metabolism

Sub-pathway: succinate from succinyl-CoA (ligase route)
Step 1 of 1: Succinate--CoA ligase [ADP-forming] subunit beta, gene sucC (SeHA_C0861), UniProt B4TBD7, EC 6.2.1.5
  succinyl-CoA + ADP + phosphate => succinate + ATP + CoA [RHEA:17661]
  succinyl-CoA + GDP + phosphate => GTP + succinate + CoA [RHEA:22120]
  Cofactors: Mg(2+)
  Evidence for the pathway: by sequence model
